RPS2P20 (Homo sapiens): relations recorded in Comparative Toxicogenomics Database

RPS2P20 is affected by butan-1-ol [PMID 29432896]; temozolomide [PMID 31758290].